3-((3,5-bis(trifluoromethyl)phenyl)methyloxy)-2-phenylpiperidine
Rattus norvegicus, Comparative Toxicogenomics Database, MeSH C103788

Effects on cell and tissue processes:
- [3-((3,5-bis(trifluoromethyl)phenyl)methyloxy)-2-phenylpiperidine co-treated with SR 48968] inhibits the reaction [safranal results in increased urinary bladder smooth muscle contraction], in Urinary Bladder (PMID 30636360)
